Nihydrazone (INN)
KEGG drug D02507

[Properties]
* Formula: C7H7N3O4
* Exact mass: 197.0437
* Mol weight: 197.15

[Efficacy]
* Antiprotozoal

[Class]
* Antiparasitic
* DG01554  5-Nitrofuran antiprotozoal

[Classification]
* Drug groups > Antiparasitic > DG01554  5-Nitrofuran antiprotozoal

[Comment]
* 5-Nitrofuran derivative

[Cross-references]
* CAS: 67-28-7
* PubChem: 17396681
* LigandBox: D02507
* J-GLOBAL: J4.851H
